Caption: Cargo trafficking through the endocytic pathway. (A) The endocytic pathway. Extracellular cargo (light green blobs) is internalized by endocytosis mediated by clathrin (red bars). Cargo then enters the early endosomes characterized by the small GTPase Rab5. Rab5 early endosomes convert into late endosomes by exchanging Rab5 by Rab7. Rab7 late endosomes fuse with lysosomes to degrade cargo. Cargo from the Rab5 early endosomes can also traffic subsequently into the recycling endosome characterized by Rab11 from where cargo can be recycled by being targeted back to the plasma membrane. (B) Dynamic events shaping the early endosome network. After internalization, endocytic vesicles can fuse with early endosomes, thereby bringing cargo into the endosomal network. Rab5 endosomes can receive more cargo by homotypic fusion with other endosomes. They can lose cargo by homotypic fission. Cargo can leave the early endosome network by heterotypic fission of or conversion of early to late endosomes.
Paper: The Role of Endocytosis during Morphogenetic Signaling. Marcos Gonzalez-Gaitan, et al. Cold Spring Harb Perspect Biol. 2014 Jul;6(7):a016881. PMC4067986, F1
Pathway figure: Cargo trafficking through the endocytic pathway
